mRNAs-with-5-diphosphate (cpd28516) in ModelSEED biochemistry

formula HO7P2R, charge -2; SMILES *OP(=O)([O-])OP(=O)([O-])O

Synonyms: a 5' diphospho-[mRNA]; an mRNA with a 5' diphosphate

MetaCyc mRNAs-with-5-diphosphate

Formed in:
- H2O + m7G5-pppR-mRNAs <=> 2 H+ + 7-Methylguanosine 5'-phosphate + mRNAs-with-5-diphosphate (rxn23194, EC 3.6.1.59)
Consumed in:
- H2O + mRNAs-with-5-diphosphate <=> Phosphate + H+ + mRNAs-with-5-monophosphate (rxn47232)